KDM6A
Organism: Homo sapiens
Identifier: O15550
Protein name: Lysine-specific demethylase 6A

Regulation collected from pathway and interaction resources:
ASH2L+DPY30+KMT2D+RBBP5+SETD1A+SETD1B+WDR5 complex activates KDM6A [SIGNOR; PMID 28669924]
MYC (Myc proto-oncogene protein) inhibits KDM6A [SPIKE; PMID 17093053]
YY1 (Transcriptional repressor protein YY1) induces transcription of KDM6A [ORegAnno, DoRothEA confidence D; PMID 22951020]
Transcription factors without a cited paper, each regulates transcription of KDM6A: E2F4 [PAZAR, RegNetwork, TRED, DoRothEA confidence A]
hsa-miR-199b-3p targets the mRNA of KDM6A [miRTarBase; PMID 34257820]
hsa-miR-425-3p targets the mRNA of KDM6A [miRTarBase; PMID 31934088]
hsa-miR-425-5p targets the mRNA of KDM6A [miRTarBase; PMID 31934088]
Small molecules without a cited paper, each acts on KDM6A: 23725625, 49846579, 66558664 [CancerDrugsDB]
Binding partners, no direction known: SMAD9 [HPRD, SPIKE; PMID 15231748]; WDR5 [HINT, IntAct; PMID 17178841, 24981860, 33961781]

Intercellular roles and location: intracellular, receptor